ORC1 (SGD:S000004530)
GO-CAM causal activity model. Organism: Saccharomyces cerevisiae S288C.

Annotated activities:
- ORC1 has ATP binding [PMID 17825064]
- ORC1 has ATP hydrolysis activity [PMID 9038340]
- ORC1 has DNA replication origin binding [PMID 16824194]
- ORC1 has chromatin binding [PMID 11168584]
- ORC1 acts in silent mating-type cassette heterochromatin formation [PMID 16581798]
- ORC1 acts in maintenance of rDNA [PMID 31263106]
- ORC1 acts in pre-replicative complex assembly involved in nuclear cell cycle DNA replication [PMID 16824194]
- ORC1 acts in DNA replication initiation [PMID 16716188]
- ORC1 has nucleosome binding [PMID 31263106]
Other statements:
- ORC1 (located in nucleus) [PMID 11168584]
- ORC1 (part of DNA replication preinitiation complex) [PMID 9554851]
- ORC1 (part of nuclear origin of replication recognition complex) [PMID 9372948]
- ORC1 (part of nuclear pre-replicative complex) [PMID 16824194]